Drug: Bosentan (USAN)
KEGG drug D01227
Also called: Bosentan hydrate (JAN); Tracleer (TN)

Properties
  Formula: C27H29N5O6S. H2O
  Exact mass: 569.1944
  Mol weight: 569.63

Efficacy
  Antihypertensive, Endothelin receptor antagonist

Diseases
  Pulmonary arterial hypertension

Targets
  EDNR

Pathways of the targets
  Neuroactive ligand-receptor interaction (hsa04080)
  Vascular smooth muscle contraction (hsa04270)

Metabolism
  Enzyme: CYP2C9, CYP3A4

Interactions
  CYP induction: CYP2C9, CYP3A4

Class
  Cardiovascular agent
  DG01502  Endothelin receptor antagonist
  Metabolizing enzyme substrate
  DG01642  CYP2C9 substrate
  DG01633  CYP3A/CYP3A4 substrate
  DG02913  CYP3A4 substrate
  Metabolizing enzyme inducer
  DG02886  CYP2C9 inducer
  DG02853  CYP3A/CYP3A4 inducer
  DG01635  CYP3A4 inducer

Classification
  Anatomical Therapeutic Chemical (ATC) classification > C CARDIOVASCULAR SYSTEM > C02 ANTIHYPERTENSIVES > C02K OTHER ANTIHYPERTENSIVES > C02KX Antihypertensives for pulmonary arterial hypertension > C02KX01 Bosentan
  USP drug classification > Respiratory Tract/Pulmonary Agents > Pulmonary Antihypertensives > Endothelin Receptor Antagonists > Bosentan
  Therapeutic category of drugs in Japan > 2  Agents affecting individual organs > 21  Cardiovascular agents > 219  Miscellaneous > 2190  Miscellaneous
  Drug groups > Cardiovascular agent > DG01502  Endothelin receptor antagonist > DG00266  Bosentan
  Drug groups > Metabolizing enzyme substrate > DG01642  CYP2C9 substrate > DG00266  Bosentan
  Drug groups > Metabolizing enzyme substrate > DG01633  CYP3A/CYP3A4 substrate > DG02913  CYP3A4 substrate > DG00266  Bosentan
  Drug groups > Metabolizing enzyme inducer > DG02886  CYP2C9 inducer > DG00266  Bosentan
  Drug groups > Metabolizing enzyme inducer > DG02853  CYP3A/CYP3A4 inducer > DG01635  CYP3A4 inducer > DG00266  Bosentan
  Target-based classification of drugs > G Protein-coupled receptors > Rhodopsin family > Endothelin > EDNR
  New drug approvals in the USA [br08319.html] > New molecular entities and new therapeutic biological products
  New drug approvals in Europe [br08329.html] > European public assessment reports (EPAR) authorised medicine
  New drug approvals in Japan [br08318.html] > Drugs with new active ingredients
  New drug approvals in the USA, Europe and Japan [br08328.html] > Approval dates by FDA, EMA and PMDA
  Drug metabolizing enzymes and transporters [br08309.html] > Drug metabolizing enzymes

Comment
  Therapeutic category: 2190
  ATC code: C02KX01
  Chemical structure group: DG00266
  Product (DG00266): D01227<JP/US>

Cross-references
  CAS: 157212-55-0
  PubChem: 7848290
  LigandBox: D01227
